RHEA:55604: a mannosylinositol-1-phospho-N-acyl-sphingoid base + a 1,2-diacyl-sn-glycero-3-phospho-(1D-myo-inositol) = an inositol phosphomannosylnositol-1-phospho-N-acylsphingoid base + a 1,2-diacyl-sn-glycerol

Participants:
- a mannosylinositol-1-phospho-N-acyl-sphingoid base [mannosylinositol phosphorylceramide(1−)]: CHEBI:64997; formula C16H27NO16PR2, charge -1; SMILES *C(=O)N[C@@H](COP(=O)([O-])O[C@@H]1[C@H](O)[C@H](O)[C@@H](O)[C@H](O)[C@H]1OC1O[C@H](CO)[C@@H](O)[C@H](O)[C@@H]1O)[C@@H](*)O
- a 1,2-diacyl-sn-glycero-3-phospho-(1D-myo-inositol) [1-phosphatidyl-1D-myo-inositol(1−)]: CHEBI:57880; formula C11H16O13PR2, charge -1; SMILES *C(=O)OC[C@H](COP(=O)([O-])O[C@@H]1[C@H](O)[C@H](O)[C@@H](O)[C@H](O)[C@H]1O)OC(*)=O
- an inositol phosphomannosylnositol-1-phospho-N-acylsphingoid base [mannosyl diphosphorylinositol ceramide(2−)]: CHEBI:74997; formula C22H37NO24P2R2, charge -2; SMILES *C(=O)N[C@@H](COP(=O)([O-])O[C@@H]1[C@H](O)[C@H](O)[C@@H](O)[C@H](O)[C@H]1OC1O[C@H](COP(=O)([O-])O[C@@H]2[C@H](O)[C@H](O)[C@@H](O)[C@H](O)[C@H]2O)[C@@H](O)[C@H](O)[C@@H]1O)[C@@H](*)O
- a 1,2-diacyl-sn-glycerol [1,2-diacyl-sn-glycerol]: CHEBI:17815; formula C5H6O5R2, charge 0; SMILES [1*]C(=O)OC[C@H](CO)OC([2*])=O
Reaction SMILES (left to right): *C(=O)N[C@@H](COP(=O)([O-])O[C@@H]1[C@H](O)[C@H](O)[C@@H](O)[C@H](O)[C@H]1OC1O[C@H](CO)[C@@H](O)[C@H](O)[C@@H]1O)[C@@H](*)O.*C(=O)OC[C@H](COP(=O)([O-])O[C@@H]1[C@H](O)[C@H](O)[C@@H](O)[C@H](O)[C@H]1O)OC(*)=O>>*C(=O)N[C@@H](COP(=O)([O-])O[C@@H]1[C@H](O)[C@H](O)[C@@H](O)[C@H](O)[C@H]1OC1O[C@H](COP(=O)([O-])O[C@@H]2[C@H](O)[C@H](O)[C@@H](O)[C@H](O)[C@H]2O)[C@@H](O)[C@H](O)[C@@H]1O)[C@@H](*)O.[1*]C(=O)OC[C@H](CO)OC([2*])=O
Status: approved, chemically balanced.
General form of 1 reaction(s):
- an alpha-mannosylinositol-1-phosphoceramide + a 1,2-diacyl-sn-glycero-3-phospho-(1D-myo-inositol) = an inositol-1-phospho-alpha-mannosylinositol-1-phosphoceramide + a 1,2-diacyl-sn-glycerol (RHEA:66304)

Enzymes curated in Swiss-Prot (1 proteins, 1 organisms):
- Saccharomyces cerevisiae (strain ATCC 204508 / S288c) (Baker's yeast): IPT1, Inositolphosphotransferase 1 (P38954; physiological direction left-to-right; experimental; PMID:10931938, PMID:22322963)

Literature: PMID:22322963, PMID:9368028, PMID:10931938
